7-Dehydrodesmosterol (cpd03037) in ModelSEED biochemistry

formula C27H42O, charge 0, mass 382.0; SMILES CC(C)=CCC[C@@H](C)[C@H]1CC[C@H]2C3=CC=C4C[C@@H](O)CC[C@]4(C)[C@H]3CC[C@]12C; InChIKey RUSSPKPUXDSHNC-DDPQNLDTSA-N

Synonyms: (3beta)-cholesta-5,7,24-trien-3-ol; 24-dehydroprovitamin D3; 5alpha-cholesta-5,7,24-trien-3beta-ol; Cholesta-5,7,24-triene-3beta-ol; cholesta-5,7,24-trien-3beta-ol

KEGG C05107; MetaCyc CPD-8646; ChEBI 27910; BiGG ddsmsterol

Formed in:
- Desmosterol + A <=> 7-Dehydrodesmosterol + AH2 (rxn06464)
- NADPH + Provitamin D3 => NADP + 3 H+ + 7-Dehydrodesmosterol (rxn07338, EC 1.3.1.72)
- NADH + O2 + 5alpha-Cholesta-7,24-dien-3beta-ol + FERRICYTOCHROME-B5 <=> H2O + NAD + 7-Dehydrodesmosterol + FERROCYTOCHROME-B5 (rxn22214, EC 1.3.3.-)
- O2 + H+ + 5alpha-Cholesta-7,24-dien-3beta-ol + NADH-P-OR-NOP <=> 2 H2O + 7-Dehydrodesmosterol + NAD-P-OR-NOP (rxn26882, EC 1.14.21.6)
- NADP + Desmosterol <=> NADPH + H+ + 7-Dehydrodesmosterol (rxn26888, EC 1.3.1.21)
- FAD + 5alpha-Cholesta-7,24-dien-3beta-ol <=> FADH2 + 7-Dehydrodesmosterol (rxn34597)
- NADPH + O2 + H+ + 5alpha-Cholesta-7,24-dien-3beta-ol => 2 H2O + NADP + 7-Dehydrodesmosterol (rxn37501, EC 1.14.21.6)
- NADH + O2 + H+ + 5alpha-Cholesta-7,24-dien-3beta-ol => 2 H2O + NAD + 7-Dehydrodesmosterol (rxn37502, EC 1.14.21.6)
- O2 + 2 H+ + 5alpha-Cholesta-7,24-dien-3beta-ol + 2 FERROCYTOCHROME-B5 <=> 2 H2O + 7-Dehydrodesmosterol + 2 FERRICYTOCHROME-B5 (rxn42628, EC 1.14.19.20)
- S-Adenosyl-homocysteine + H+ + 5-Dehydroepisterol => S-Adenosyl-L-methionine + 7-Dehydrodesmosterol (rxn50258)
- O2 + 2 H+ + 5alpha-Cholesta-7,24-dien-3beta-ol + 2 Fe(II)-[cytochrome b5] <=> 2 H2O + 7-Dehydrodesmosterol + 2 Fe(III)-[cytochrome b5] (rxn52415)
Consumed in:
- 7-Dehydrodesmosterol + AH2 <=> 5alpha-Cholesta-7,24-dien-3beta-ol + A (rxn06762)
- NADPH + H+ + 7-Dehydrodesmosterol => NADP + Provitamin D3 (rxn11682, EC 1.3.1.72)
- FADH2 + 7-Dehydrodesmosterol <=> FAD + Desmosterol (rxn34599)